PCNA (Homo sapiens): relations recorded in PhosphoSitePlus

PCNA has its phosphorylation controlled by EGFR [PMID 17115032, 22692198, 23312004, 25825764, 28102297, 37205694]; IGF1R [PMID 28924044].
PCNA has its state changed by EGFR [PMID 17115032, 22692198, 23312004, 25825764, 25907674, 28102297 and 1 more].